Pathway: L-arginine degradation via AST pathway
Organism: Shewanella pealeana (strain ATCC 700345 / ANG-SQ1)

Class: Amino-acid degradation

Sub-pathway: L-glutamate and succinate from L-arginine
Step 2 of 5: N-succinylarginine dihydrolase, gene astB (Spea_1534), UniProt A8H2S2, EC 3.5.3.23
  N(2)-succinyl-L-arginine + 2 H2O + 2 H(+) = N(2)-succinyl-L-ornithine + 2 NH4(+) + CO2 [RHEA:19533]
  Function: Catalyzes the hydrolysis of N(2)-succinylarginine into N(2)-succinylornithine, ammonia and CO(2).
  Evidence for the pathway: by sequence model
Step 4 of 5: N-succinylglutamate 5-semialdehyde dehydrogenase, gene astD (Spea_3514), UniProt A8H8E0, EC 1.2.1.71
  N-succinyl-L-glutamate 5-semialdehyde + NAD(+) + H2O = N-succinyl-L-glutamate + NADH + 2 H(+) [RHEA:10812]
  Evidence for the pathway: by sequence model
Step 5 of 5: Succinylglutamate desuccinylase, gene astE (Spea_2247), UniProt A8H4T0, EC 3.5.1.96
  N-succinyl-L-glutamate + H2O = L-glutamate + succinate [RHEA:15169]
  Cofactors: Zn(2+)
  Evidence for the pathway: by sequence model
